tocotrienol, beta
Homo sapiens, Comparative Toxicogenomics Database, MeSH C082089

Tocotrienol, beta results in increased expression of:
- ABCB1, CYP3A4, UGT1A1 (PMID 15269186)

Interactions in context:
- tocotrienol, beta inhibits the reaction [NR1I2 protein binds to NCOR1 protein] (PMID 15269186)
- tocotrienol, beta binds to and results in increased activity of NR1I2 protein (PMID 15269186)
